Pathway figure: PPARG: A Molecular Link between systemic metabolic disease and benign prostate hyperplasia
Paper: PPARγ: A Molecular Link between systemic metabolic disease and benign prostate hyperplasia. Ming Jiang, et al. Differentiation. ;82(4-5):220-236. PMC3174339, F3
Automatic matches of the figure's words to Homo sapiens gene names (unchecked): IGFBP3, IGFBP5, IGFBP2, IGFBP7, IGFBP4, IGFBP6, IL6, IGFBP1

Caption: A number of mechanisms relating to both obesity and diabetes can play a role in the development of BPH/LUTS, a few of which are outlined in this figure. Individual patients may be affected by more than one pathway.
